2,3-bis-O-geranylfarnesyl-sn-glycerol 1-phosphate (cpd47638) in ModelSEED biochemistry

formula C53H87O6P, charge -2, mass 851.24; SMILES CC(C)=CCC/C(C)=C/CC/C(C)=C/CC/C(C)=C/CC/C(C)=C/COC[C@@H](COP(=O)([O-])[O-])OC/C=C(\C)CC/C=C(\C)CC/C=C(\C)CC/C=C(\C)CCC=C(C)C; InChIKey INVNXICFIHGVNH-PZDZMOPZSA-L

Synonyms: 2,3-bis-O-(farnesylgeranyl)-sn-glycerol 1-phosphate; DGFGP; digeranylfarnesylglyceryl phosphate

MetaCyc CPD-25554

Formed in:
- pendp + sn-3-(O-farnesylgeranyl)glycerol 1-phosphate <=> PPi + 2,3-bis-O-geranylfarnesyl-sn-glycerol 1-phosphate (rxn59583)
- 20 Oxidized-ferredoxins + 2,3-bis-O-sesterterpanyl-sn-glycerol 1-phosphate <=> 20 H+ + 20 Reduced-ferredoxins + 2,3-bis-O-geranylfarnesyl-sn-glycerol 1-phosphate (rxn60350)
Consumed in:
- CTP + H+ + 2,3-bis-O-geranylfarnesyl-sn-glycerol 1-phosphate <=> PPi + CDP-2,3-bis-O-geranylfarnesyl-sn-glycerol (rxn59381)